TetR/AcrR family transcriptional regulator, Clp-modulated transcription factor
KEGG ortholog K20325
Symbol: fhrR

Pathways:
- Quorum sensing (map02024)

Functional classification:
- KEGG Orthology (KO) > Brite Hierarchies > Protein families: genetic information processing > Transcription factors
- Transcription factors > Prokaryotic type > Helix-turn-helix > TetR/AcrR family

Cross-references:
- COG: COG1309

References:
- He YW et al. Xanthomonas campestris cell-cell communication involves a putative nucleotide receptor protein Clp and a hierarchical signalling network. Mol Microbiol 64:281-92 (2007) doi:10.1111/j.1365-2958.2007.05670.x
